Receptor: Gpr25
Organism: Mus musculus
Protein name: C-X-C chemokine receptor GPR25

Ligands in cell-cell communication lists:
Adcyap1 (Pituitary adenylate cyclase-activating polypeptide): listed by NicheNet v1; predicted
Adm (Pro-adrenomedullin): listed by NicheNet v1; predicted
Adm2 (Protein ADM2): listed by NicheNet v1; predicted
Avp (Vasopressin-neurophysin 2-copeptin): listed by NicheNet v1; predicted
Calca (Calcitonin gene-related peptide 1): listed by NicheNet v1; predicted
Calcb (Calcitonin gene-related peptide 2): listed by NicheNet v1; predicted
Cga (Glycoprotein hormones alpha chain): listed by NicheNet v1; predicted
Crh (Corticotropin-releasing hormone): listed by NicheNet v1; predicted
Fshb (Follitropin subunit beta): listed by NicheNet v1; predicted
Gcg (Pro-glucagon): listed by NicheNet v1; predicted
Ghrh (Somatoliberin): listed by NicheNet v1; predicted
Gip (Gastric inhibitory polypeptide): listed by NicheNet v1; predicted
Iapp (Islet amyloid polypeptide): listed by NicheNet v1; predicted
Insl3 (Insulin-like 3): listed by NicheNet v1; predicted
Lhb (Lutropin subunit beta): listed by NicheNet v1; predicted
Pomc (Pro-opiomelanocortin): listed by NicheNet v1; predicted
Pth (Parathyroid hormone): listed by NicheNet v1; predicted
Pthlh (Parathyroid hormone-related protein): listed by NicheNet v1; predicted
Ret (Proto-oncogene tyrosine-protein kinase receptor Ret): listed by NicheNet v1; predicted
Retn (Resistin): listed by LIANA mouse consensus
Rln1 (Prorelaxin 1): listed by NicheNet v1; predicted
Rln3 (Relaxin-3): listed by NicheNet v1; predicted
Sct (Secretin): listed by NicheNet v1; predicted
Tshb (Thyrotropin subunit beta): listed by NicheNet v1; predicted
Vip (VIP peptides): listed by NicheNet v1; predicted